Altered Stress Response Signaling leads to Increase, Abnormal Neural Remodeling
Key event relationship 3321, AOP-Wiki
Upstream event: Altered Stress Response Signaling
Downstream event: Increase, Abnormal Neural Remodeling

Taxa (evidence): human (low), mouse (moderate), rat (low)
Life stages: Juvenile (moderate), Adult (low)
Sex: Male (moderate), Female (low), Unspecific (moderate)

Part of:
- Deposition of Energy Leading to Learning and Memory Impairment (AOP 483)

Description:
Alterations in signaling pathways can trigger disruption to neuronal structures, which can lead to altered morphology, changes in neurogenesis, neurodegeneration, apoptotic activity and synaptic activity, collectively known as abnormal neural remodeling (Cekanaviciute et al., 2018; Chakraborti et al., 2012; Hladik & Tapio, 2016). These intracellular pathways are key processes to control various cell functions such as cell growth, death or communication. Within the neuron, multiple signaling pathways influence its structure and function. For example, the phosphatidylinositol 3-kinase (PI3K)/Akt and mitogen-activated protein kinase (MAPK) family pathways are involved in neuronal survival, proliferation, morphology, and synaptic plasticity (Davis and Laroche, 2006; Long et al., 2021; Mazzucchelli and Brambilla, 2000). The senescence pathway induces cell cycle arrest and can restrict neurogenesis (McHugh and Gil, 2018). The apoptotic pathway can be initiated within the mitochondria due to dysfunction within the respiratory chain and induces various signaling proteins such as p53, BAX, caspases and cytochrome C (Betlazar et al., 2016; Mielke and Herdegen, 2000; Wang et al., 2020). Apoptosis of neurons results in a reduction in neuron numbers, which can be a marker of abnormal neural remodeling. A few studies also measure high apoptosis levels over time, indicating sustained neuron loss contributing to reduced neural activity (Chow, Li, and Wong, 2000; Limoli et al., 2004; Pius-Sadowska et al., 2016). Additionally, the brain-derived neurotrophic factor (BDNF)-cAMP-calcium response element binding protein (CREB) pathway is involved in the regulation of excitatory transmission as CREB-dependent transcription allows for persistent pre- and post-synaptic neurotransmitter release at excitatory synapses (Ran et al., 2012).

Biological plausibility:
Abnormal neural remodeling can occur through multiple signaling pathways, including MAPK signaling, PI3K/Akt signaling, senescence signaling, and apoptotic signaling. These pathways are involved in the homeostatic regulation of neuron numbers, morphology, proliferation, differentiation, and synaptic activity.
Like many signaling pathways, MAPK pathways help maintain the biological functions in neurons, and changes to the expression or activity of signaling molecules in MAPK pathways can result in altered structure and function of neurons. The extracellular signal-regulated protein kinase (ERK)1/2 MAPK pathway is crucial for modulating synaptic function and alteration in expression of critical proteins in this pathway will result in long-term potentiation (LTP) deficits (Davis and Laroche, 2006; Mazzucchelli and Brambilla, 2000). Research shows that modulations in ERK1/2 expression and activity can decrease cell proliferation in the hippocampus (Betlazar et al., 2016). The p38 MAPK pathway is also involved in maintaining neuronal plasticity and synaptic function, by inducing metabotropic glutamate receptor (mGluR)-dependent long-term depression (LTD) in hippocampal neurons (Falcicchia et al., 2020). However, p38 demonstrates variable effects in neuronal survival and proliferation. Although p38 signaling is required for the survival of developing neurons, p38 can also be involved in the induction of apoptosis, and subsequent inhibition of p38 promotes cell survival (Mielke and Herdegen, 2000; Nebreda and Porras, 2000). The role of p38 is often dependent on the cell type and stimulus and will determine whether p38 has a positive or negative role on neural cell proliferation (Nebreda and Porras, 2000). The c-Jun NH2-terminal kinase (JNK) MAPK pathway plays a similar role to the p38 pathway, and its function is also dependant on the cell type and context of the cellular environment. JNK can induce apoptosis as well as regulate proteins like tau and microtubule-associated protein (MAP)2 involved in altering cytoskeletal dynamics and cell morphology (Mielke and Herdegen, 2000; Sherrin, Blank, and Todorovic, 2011). JNK is also involved in both pre- and post-synaptic function through the phosphorylation of AMPA receptors and postsynaptic density protein (PSD)95 (Sherrin, Blank, and Todorovic, 2011).
The PI3K/Akt pathway is involved in many neural functions. Activation of the PI3K/Akt pathway promotes transcription of survival genes and inhibits death genes, while also regulating the activity of various death pathways (Long et al., 2021; Rai et al., 2019).
Alterations in Akt expression and activity can decrease cell proliferation in the hippocampus (Betlazar et al., 2016). The pathway can also regulate neuron morphology, as neurite outgrowth can be induced by activation of the pathway (Rodgers and Theibert, 2002). Synaptic plasticity and LTP, which is induced by the activation of NMDA receptors and the subsequent insertion of AMPA receptors to the membrane, can additionally be regulated by the PI3K/Akt pathway. It has been shown that the mammalian target of rapamycin (mTOR), downstream of Akt, increases the expression of LTP-related proteins while PI3K guides AMPA insertion on the membrane (Long et al., 2021). Therefore, maintaining the appropriate expression levels of signaling molecules is critical for proper neural development and function.
The signaling molecules p53/p21 and p16 as part of the cellular senescence pathway can induce cell cycle arrest. For example in neural stem cells (NSCs), reduced functionality and limited neurogenesis is associated with increased senescence markers (McHugh and Gil, 2018).
The apoptosis pathway, consisting of the pro-apoptotic tumor necrosis factor-related apoptosis-inducing ligand (TRAIL) receptor, caspases, cytochrome C, and Bcl-2-associated X protein (BAX) as well as the anti-apoptotic B-cell leukemia/lymphoma (Bcl)-2 protein, contributes to a reduction in neuron numbers through cell death when activated (Betlazar et al., 2016; Wang et al., 2020). This pathway may be induced by perturbations to other signaling pathways, including MAPK, PI3K/Akt, and senescent pathways (Hladik and Tapio, 2016; Mielke and Herdegen, 2000). For example, JNK and p53 can both antagonize the anti-apoptotic Bcl-2, while JNK can stabilize p53 and p53 enhances BAX (Mielke and Herdegen, 2000).
Apoptotic signaling pathways activated not just in neurons, but also in astrocytes and microglia, can lead to maladaptive neural remodeling. For example, it was previously mentioned that p38 signaling in neurons contribute to hippocampal mGluR-dependent LTD. In astrocytes, p38 signaling is necessary for NMDA-dependent LTD during astrocyte-to-neuron communication (Falcicchia et al., 2020). In addition, BDNF signaling in both neurons and astrocytes prevents cell death in the respective cells through activation of the ERK and PI3K/Akt pathways. Neuronal death can be prevented by BDNF signaling in both cell types because astrocytes release factors that prevent neuronal death (Rai et al., 2019).
Synergistic and antagonistic interactions between signaling pathways can also occur, contributing to the complexity and context- dependence of neural activity in response to various signaling pathways. For example, nuclear factor of activated T-cells (NFATc) nuclear translocation and transcriptional activation can be encouraged by the PI3K/Akt pathway and the ERK pathway and inhibited by p38 and JNK (Macian, 2005; Mielke and Herdegen, 2000). Activation of NFATc promotes neuronal survival, synaptic plasticity, and neurite outgrowth through the transcription of multiple target genes (Zhang et al., 2018). BDNF activation of the ERK, PI3K/Akt, and Ca2+/calmodulin-dependent protein kinase II (CaMKII) pathways through tropomyosin receptor kinase (Trk) activation results in the activation of CREB transcriptional activity (Cunha, Brambilla, and Thomas, 2010). CREB is essential for the regulation of excitatory transmission, and exogenous stressors can induce hippocampal neuronal damage through the inhibition of this pathway (Hladik and Tapio, 2016; Wang et al., 2020).

Empirical evidence:
The empirical evidence for this KER comes from in vivo mouse and rat models as well as in vitro rat-, mouse-, and human-derived cell models. Stressors used included gamma ray radiation (El-Missiry et al., 2018; Eom et al., 2015; Ivanov and Hei, 2014; Kanzawa et al., 2006; Pius-Sadowska et al., 2016; Suman et al., 2013), X-ray radiation (Chow, Li and Wong, 2000; Huang et al., 2021; Limoli et al., 2004; Silasi et al., 2004), electron radiation (Ji et al., 2014; Zhang et al., 2018), iron-56 ion radiation (Suman et al., 2013), simulated ischemic stroke (Tian et al., 2020), and pharmacological modulation of signaling molecules (Kumar et al., 2005). Abnormal neural remodeling can be determined through various endpoints, including neuronal apoptosis, morphology, proliferation, differentiation, and synaptic activity.
Dose Concordance
Several studies demonstrate dose concordance for this relationship. Studies have observed that altered signaling can occur at the same stressor doses as neural remodeling. X-irradiation at doses ranging from 0.5 Gy to 10 Gy resulted in changes in protein levels and phosphorylated proteins in key signaling pathways, as well as increased apoptotic activity and decreased number of neurons. Silasi et al. (2004) irradiated male and female mice with either acute (single 0.5 Gy dose) or chronic (0.05 Gy/day for 10 days) X-ray radiation at 0.002 Gy/s and found that chronic radiation decreased the levels of phosphorylated Akt, ERK1/2, CREB and CaMKII in males. Female mice showed a 1.3-fold increase in ERK1/2. A decrease in DCx+ cells was also observed in both sexes. At 2 Gy, Chow, Li and Wong (2000) reported an increase in p53+ cells and apoptosis within the brain. 10 Gy of X-irradiation resulted in an increase in BAX/Bcl-2 ratio, p53 and cleaved caspase 3 levels, as well as apoptosis within hippocampal neurons (Huang et al., 2021). Another radiation source is electrons, and doses from 2 to 20 Gy also affect protein levels and phosphorylated proteins in key signaling pathways, as well as neuronal structure and number. Zhang et al. (2018) reported a dose-dependent decrease in dephosphorylated (active) NFATc4/3 after 2 and 8 Gy, as well as an increase in phosphorylated (inactive) NFATc4/3 at these doses within the brains of rats. Total neurite length and branching points dose-dependently decreased at 2 and 8 Gy, whereas total dendritic length decreased at only 2 Gy. Whole-brain irradiation of rats at 20 Gy decreased p-ERK1/2, p-Akt, BDNF, p-TrkB, p- CaMKII, and p-CREB. Irradiation at 20 Gy also reduced the number of DCx+ cells and the number of BrdU+/NeuN+ cells (Ji et al., 2014).
Furthermore, studies using gamma irradiation as a stressor have also shown changes within this KER. Doses ranged from 2-10 Gy and resulted in altered levels of phosphorylated and dephosphorylated proteins in the MAPK family, apoptotic pathway, senescence pathway and BDNF-pCREB pathway (El-Missiry et al., 2018; Ivanov & Hei, 2014; Kanzawa et al., 2006; Pius-Sadowska et al., 2016; Suman et al., 2013). In another study, Kumar et al. (2005) utilized pharmacological inhibition of various signaling proteins such as those associated with the PI3K-Akt and MAPK family pathway. The results elicited changes in hippocampal neuron morphology as defined by a reduction in dendritic branch length, number of terminal tips, soma area, spine density and filopodia density.
Time Concordance
Multiple studies demonstrate that signaling pathways are altered before abnormal neural remodeling is observed in a time-course. Altered stress response signaling are often found as early as hours post-irradiation, while abnormal neural remodeling is first measured after days. NSCs isolated from rats showed an increase in p-JNK as early as 1h post-irradiation (10 Gy of gamma rays), while apoptosis was measured 48h post-irradiation (Kanzawa et al., 2006). After 5 Gy X-ray irradiation of rat neural precursor cells, p53 and p21 signaling was increased after 2h, while the first significant increase in apoptosis was observed after 24h (Limoli et al., 2004). In mice exposed to gamma ray irradiation at 10 Gy, multiple signaling molecules were increased as early as 3h post-irradiation, while measurements of apoptosis and neuronal morphological changes occurred 48h post-irradiation (Pius-Sadowska et al., 2016).
Neuron levels were found decreased 24h post-irradiation in this study, although this was in an in vivo mouse model. Human NSCs irradiated with 5 Gy of gamma rays showed many signaling molecules were dysregulated after 6h, apoptosis was first increased after 24h, and the differentiation of NSCs was decreased after 10-12 days (Ivanov and Hei, 2014).
A few studies also demonstrated time concordance when altered signaling was measured after days or longer. Rat neurons irradiated with electrons at 2 Gy showed higher inactive and lower active levels of NFATc4/3 after both 1 and 3 days (Zhang et al., 2018). The number of branching points were subsequently decreased after only 3 days. However, total neurite length was decreased after 1 day. Furthermore, total dendritic length decreased after both 14 and 28 days, although this was in an in vivo rat model (Zhang et al., 2018). In a longer-term study using both gamma ray (2 Gy) and 56Fe ion (1.6 Gy) irradiation of mice, Suman et al. (2013) found changes in apoptotic and senescent signaling pathways at both 2 and 12 months post-irradiation, while increased apoptosis and decreased cortical thickness were only measured after 12 months.
Incidence Concordance
Several studies reported an incident-concordant relationship between altered stress response signaling and abnormal neural remodeling. In the study conducted by Suman et al. (2013), female mice were irradiated with either gamma rays (2 Gy) or 1 GeV/n 56Fe ions (1.6 Gy) and at both doses, an increase in p16, p21, p53, BAX and apoptosis was observed. A decrease in Bcl-2 and cortical thickness was also seen after both gamma and 56Fe irradiation. Another study irradiated neural stem cells with 6 Gy of gamma rays and found increased p-Akt, p-p53, p-STAT3, and mGluR1, with decreased neural stem cells (Eom et al., 2015). At 5 Gy of X-irradiation, Limoli et al. (2004) also found increased levels of p53 and phosphorylated p53 with increased apoptosis and decreased DCx+ cells.
Through the use of middle cerebral artery occlusion, a technique to simulate an ischemic stroke, alteration in signaling pathways were shown. Following the administration of this procedure in male mice, the ratios of phosphorylated to total ERK1/2, p38 and JNK increased, as well as levels of BAX, cleaved caspase-3 and the percent of apoptosis. Anti-apoptotic marker Bcl-2 also decreased after surgery (Tian et al., 2020).
Essentiality
Attenuation of altered signaling consistently results in a reduction in endpoint measurements of abnormal neural remodeling. Multiple studies showed this using genetic knockout of signaling molecules. For example, genetic knockout of Src, an upstream activator of multiple signaling pathways, or a combination of p38 and ERK1/2 in mice with a simulated ischemic stroke led to the inhibition of signaling in the MAPK pathways, decreased apoptosis, and increased neuron levels compared to wild-type mice (Tian et al., 2020). In accordance, activation of Src led to increased MAPK signaling and apoptosis compared to wild-type mice after simulated ischemic stroke (Tian et al., 2020). Two studies showing that neurons decreased following 1-5 Gy irradiation of mice found that knockout of p53 decreased apoptosis and slightly restored neuron numbers (Chow, Li and Wong, 2000; Limoli et al., 2004).
Inhibition of various signaling molecules after irradiation also led to reduced abnormal neural remodeling. The mGluR1 inhibitor LY367385 restored NSC numbers after irradiation of neural-like stem cells with 6 Gy of gamma rays (Eom et al., 2015). Similarly, the JNK inhibitor SP600125 restored neuronal differentiation after 2 Gy gamma ray irradiation of NSCs (Kanzawa et al., 2006). Zhang et al. (2018) found that activation of NFATc4/3 nuclear translocation with BDNF was able to restore neurite length and the number of total branching points in rats and rat-derived neurons after 2 Gy electron irradiation, while inactivation of NFATc4/3 nuclear translocation with CsA produced the opposite effect in rat-derived neurons after irradiation.

Uncertainties and inconsistencies:
-
The changes to a signaling pathway may provide inconsistent outcomes in markers of abnormal neural remodeling. For example, the p38 pathway is involved in many, often opposing, biological processes (Nebreda and Porras, 2000). Different cell types and exposures can be associated with the expression of different receptors of the p38 pathway, resulting in different biological changes. In addition, signaling pathways that synergize or antagonize with each other may be influenced at the same time resulting in cumulative effects across different pathways (Nebreda and Porras, 2000).
-
Eom et al., 2015: Irradiation of C17.2 mouse neural stem-like cells with 6 Gy of gamma rays resulted in an increase in β-III tubulin expression, indicating a rise in neurons post-irradiation. However, all other studies observed a decrease in neuron numbers post-irradiation.

Known modulating factors:
Modulating factor | Details | Effects on the KER | References
Genetic | Src (regulates the activation of MAPK pathways) knockout | Src knockout in mice inactivated MAPK and apoptotic signaling and reduced apoptosis in the brain after middle cerebral artery occlusion. | Tian et al., 2020
miR-137 (silences Src) knockout | miR-137 knockout in mice increased MAPK and apoptotic signaling and further increased apoptosis after middle cerebral artery occlusion. | Tian et al., 2020
p38 and ERK1/2 knockout | p38 and ERK1/2 knockout in mice inactivated MAPK and apoptotic signaling and reduced apoptosis in the brain after middle cerebral artery occlusion. | Tian et al., 2020
p53 knockout | Irradiation (1-5 Gy) of p53 knockout mice led to a higher number of neurons and decreased apoptosis compared to irradiation of wild-type mice. | Chow, Li and Wong, 2000; Limoli et al., 2004
Drug | LY367385 (mGluR1 inhibitor). mGluR1 is involved in neuronal differentiation. | LY367385 (25 M) increased the number of NSCs after 6 Gy radiation of C17.2 neural stem-like cells. | Eom et al., 2015
SP600125 (JNK inhibitor) | SP600125 (5 μM) restored neuronal differentiation after it was reduced by 2 Gy radiation of rat NSCs. | Kanzawa et al., 2006
Cyclosporin (CsA, prevents NFATc4/3 nuclear translocation) | CsA (1 µg/mL) further reduced the levels of dephosphorylated NFATc4/3 as well as total neurite length and branching points after both 2 and 8 Gy irradiation of rat neurons. | Zhang et al., 2018
BDNF (induces NFATc4/3 nuclear translocation) | BDNF (100 ng/mL in vitro, 0.75 µg/1.5 μL in vivo) slightly restored the levels of dephosphorylated NFATc4/3 after 2 Gy irradiation and completely restored neurite length and total branching points both in vitro and in vivo. | Zhang et al., 2018
Sex | Female mice | Male mice showed many changes in Akt and ERK1/2 activity following acute and chronic irradiation at 0.5 Gy. However, female mice showed only few changes. In addition, male mice showed a trend of fewer immature neurons after 0.5 Gy radiation. | Silasi et al., 2004
Exercise | Forced running in 30-minute intervals twice per day, 5 times per week for 3 weeks. | Forced running after irradiation completely restored the levels of the signaling molecules in the BDNF-pCREB pathway and slightly restored neurogenesis. | Ji et al., 2014

Quantitative understanding:
The table below provides some representative examples of quantitative linkages between the two key events. It was difficult to identify a general trend across all the studies due to differences in experimental design and reporting of the data. All data is statistically significant unless otherwise stated.
Dose Concordance
Reference | Experiment Description | Result
Kumar et al., 2005 | In vitro. Hippocampal cornu ammonis (CA)3/CA1 pyramidal neurons extracted from rats were subjected to pharmacological inhibition of various signaling molecules. The level of various signaling molecules was determined with western blot. Confocal microscopy was used to assess hippocampal neuron morphology, including total dendritic branch length, number of terminal tips, soma area, spine density, and filopodia density. | The PI3K inhibitor LY294002, at a dose of 50 µM, resulted in a 0.4-fold decrease in p-Akt (activated Akt) and a decrease in p- S6 (activated S6, downstream in the PI3K/Akt pathway) to less than 0.1-fold. The mTOR inhibitor rapamycin, at a dose of 1 µM, resulted in a decrease in p-S6 to less than 0.1-fold. The MAPK/ERK kinase (MEK) (kinase upstream of ERK) inhibitor U0126, at a dose of 10 µM, resulted in a decrease in p-ERK to less than 0.1-fold. LY294002 decreased total dendritic branch length 0.7-fold, the number of terminal tips 0.7-fold, soma area 0.6-fold, spine density 0.8-fold, and filopodia density 0.7-fold. Rapamycin decreased total dendritic branch length 0.5-fold, the number of terminal tips 0.6-fold, soma area 0.6-fold, spine density 0.7- fold, and filopodia density 0.5-fold. U0126 alone did not show any changes to any markers of abnormal neural remodeling, but U0126 with overexpression of RasL61 (activates the signaling pathway) decreased the total dendritic branch length 0.8-fold, decreased the number of terminal tips 0.4-fold, increased spine density 1.4-fold, and decreased filopodia density 0.5-fold compared to just RasL61 alone.
Kanzawa et al., 2006 | In vitro. NSCs isolated from the frontal cortex of embryonic Fisher 344 rats were irradiated with a maximum of 10 Gy 137Cs gamma rays at 3.4 Gy/min. Signaling was determined by western blot. Apoptotic morphology of cells was determined with Hoechst 33258 staining. Apoptosis of just neurons was measured by a TUNEL assay. | p-JNK (activated) increased a maximum of 60% after 10 Gy. No changes in p38 or ERK1/2 activation were observed. Cytochrome C and BAX were increased, and Bcl-2 was decreased after 10 Gy. The percent of apoptotic cells increased from 40 to 65% after 10 Gy. The percent of apoptotic neurons increased from 15 to 42% after 10 Gy. The percent of TUNEL+ cells that were p-JNK+ increased from 33 to 82% after 10 Gy as well.
Silasi et al., 2004 | In vivo. Male and female C57/Bl6 mice were whole-body irradiated with either acute (single 0.5 Gy dose) or chronic/fractionated (0.05 Gy/day for 10 days) X-ray radiation, both at 0.002 Gy/s. Western blot was used to assess the levels of proteins in various signaling pathways in the hippocampus. DCx staining (immature neurons) was performed to determine hippocampal neurogenesis. | After chronic radiation, male mice showed a 1.2-fold increase in Akt, a 0.95-fold decrease in p-Akt, a 0.6-fold decrease in p-ERK1/2, a 0.8-fold decrease in CaMKII, and a 0.9-fold decrease in p-CREB. Female mice showed a 1.3-fold increase in ERK1/2. After chronic radiation, DCx+ cells decreased 0.5-fold in both males and females. After acute radiation, a 0.6-fold decrease in p-ERK1/2 and a 0.7-fold decrease in CaMKII in males was observed, and DCx+ cells decreased 0.8-fold in males (non-significant) and 0.9-fold in females (non-significant).
Ivanov & Hei, 2014 | In vitro. Human NSCs or neuroblastoma SK-N-SH cells were irradiated with 2.5, 5 or 10 Gy of 137Cs gamma rays (0.82 Gy/min). Western blot analysis was used to assess the levels of various signaling proteins. The percentage of hypodiploid nuclei was analyzed using flow cytometry to quantify apoptotic cells. Survival of differentiated cells was assessed with staining for Nestin (NSCs) and DCx (immature neurons). | NSCs: p53 and TRAIL were increased at 2.5 and 5 Gy. Akt, p-Akt, p-p38, p-JNK, and pro-caspase-8 and -3 (inactive) were decreased at 5 Gy. The percent of NSCs that were apoptotic increased at 2.5 and 5 Gy, with a 5-fold increase at 10 Gy. At 5 Gy, just 11% of NSCs survived after differentiation compared to the unirradiated control. Neuroblastoma cells: p53, BAX, and p-ERK1/2 were increased at 2.5, 5, and 10 Gy. p-p38 was increased at 5 and 10 Gy. p-JNK2 and p-Akt were decreased at 10 Gy. Differentiation of NSCs cultured with non-irradiated SK-N-SH cells led to a survival rate of 19%, while NSCs cultured with 5 Gy irradiated SK-N-SH cells had a survival rate of 5%.
Zhang et al., 2018 | In vivo and in vitro. Male 1-month-old Sprague-Dawley rats were whole-brain irradiated with electrons (4 MeV) at 2 Gy. Primary cultured hippocampal neurons from 18-day-old Sprague-Dawley rat embryos were irradiated with electrons at 2 or 8 Gy. Western blot was used to assess phosphorylated (inactive) and dephosphorylated (active) NFATc4/3 levels in vitro. Neurite growth in vitro was determined by immunofluorescence of β-tubulin+ neurons. In vivo dendritic growth was determined in the dentate gyrus with a retrovirus labeling newborn neurons with green fluorescent protein. | In vitro: Dephosphorylated NFATc4/3 decreased by 20% at 2 Gy and 30% at 8 Gy. p-NFATc4/3 increased by 60% at 2 Gy and 90% at 8 Gy. Total neurite length decreased after 3 days by 24% at 2 Gy and 32% at 8 Gy. Branching points decreased by 29% at 2 Gy and 36% at 8 Gy after 3 days. In vivo: Total dendritic length in the dentate gyrus decreased about 30% after 2 Gy.
Chow, Li and Wong, 2000 | In vivo. Female C57BL6/J mice (57 to 123 days old) were irradiated with X-rays to the entire brain (2 Gy). p53 levels were determined through immunohistochemistry. Apoptosis levels were quantified through morphological assessment after hematoxylin and eosin staining. | In the subependymal region of the brain, 2 Gy resulted in the identification of many p53+ cells while none were found in the control. Specifically in glial cells, 2 Gy in the subependyma increased the p53+ cells from 0.23 to 15.7%. Apoptosis in the subependyma increased from 0.33 to 11.5% at 2 Gy.
Huang et al., 2021 | In vitro. HT22 hippocampal neuronal cells were irradiated with 10 Gy of X-rays (6 Gy/min). Levels of proteins in the PI3K/Akt, p53, and apoptotic signaling pathways were determined by western blot. Apoptosis was measured by flow cytometry with annexin V (marker for apoptotic cells) and propidium iodide staining. | The ratio of p-PI3K/PI3K increased 5-fold (non-significant), the ratio of p-Akt/Akt increased 2-fold (non-significant), the ratio of BAX/Bcl-2 increased 5-fold, p53 increased 2-fold, cleaved caspase-3 increased 2.7-fold, and apoptosis increased 9-fold all at 10 Gy.
El-Missiry et al., 2018 | In vivo. Adult male albino Wistar rats were whole-body irradiated with 137Cs gamma rays at 4 Gy (0.695 cGy/s). Levels of signaling proteins in the hippocampus were determined with respective assay kits. Hematoxylin and eosin staining in the hippocampal dentate gyrus was used for histopathological analysis. Apoptosis levels in the hippocampus were determined by flow cytometry with annexin V (marker for apoptotic cells) and propidium iodide staining. Radiation was delivered to the animal's entire body. | Radiation at 4 Gy resulted in 2- to 4-fold increases in p53, cytochrome C, BAX, and caspase-3, -8, and -9 levels. Radiation at 4 Gy also resulted in a 0.2-fold decrease in Bcl-2. The percent of live cells decreased 0.6-fold, the frequency of apoptosis increased 3- to 4-fold, and the frequency of necrosis increased 7-fold. In addition, 4 Gy resulted in extensive damage to the dentate gyrus.
Pius-Sadowska et al., 2016 | In vivo. Female 6- to 8-week-old BALB/c mice were whole-brain irradiated with 60Co gamma rays at 10 Gy. After whole-brain irradiation, the levels of various signaling molecules were assessed with western blot in the brain. Apoptosis was measured with a TUNEL assay in the hippocampus. Nissl staining was used to assess neuron morphology in the hippocampus. | Irradiation at 10 Gy resulted in a maximum 1.8-fold increase in caspase-3, a 1.7-fold increase in BDNF, a 1.8-fold increase in TrkA, a 3.8-fold increase in TrkB, a 1.7-fold increase in TrkC, a 4.1-fold increase in p-ERK1/2, and a 2.9-fold increase in p-Akt. Without irradiation, no TUNEL+ cells were found in the brain, while 10 Gy resulted in the detection of apoptotic nuclei in the dentate gyrus. Also, degenerative morphological changes were observed in the hippocampus after 10 Gy.
Ji et al., 2014 | In vivo. Male 1-month-old Sprague-Dawley rats were whole-brain irradiated with electrons (4 MeV) at 20 Gy. Western blot was performed to assess the levels and activity of proteins in the BDNF-pCREB pathway in the hippocampus. Neurogenesis in the dentate gyrus was assessed using DCx (immature neurons) or BrdU/NeuN (new neurons) staining. | Irradiation at 20 Gy decreased p-ERK1/2 by 15%, p-Akt by 34% BDNF by 38%, p-TrkB by 54%, p-CaMKII by 30%, and p-CREB by 29%. Irradiation at 20 Gy also reduced the number of DCx+ cells by 92% and the number of BrdU+/NeuN+ cells by 82%.
Time Concordance
Reference | Experiment Description | Result
Kanzawa et al., 2006 | In vitro. NSCs isolated from the frontal cortex of embryonic Fisher 344 rats were irradiated with 137Cs gamma rays at 10 Gy (3.4 Gy/min). Signaling was determined by western blot. Apoptotic morphology of cells was determined with Hoechst 33258 staining. Apoptosis of just neurons was measured by a TUNEL assay. | p-JNK increased 30% after 1h and 60% after 2h post-irradiation. Starting 24h post-irradiation, BAX and cytochrome C were increased, and Bcl-2 was decreased. Apoptosis increased 48h post-irradiation.
Suman et al., 2013 | In vivo. Female 6- to 8-week-old C57BL/6J mice were irradiated with either 137Cs gamma rays (2 Gy) or 1 GeV/n 56Fe ions (1.6 Gy) both at 1 Gy/min. p16, p21, p53, BAX, and Bcl-2 levels were determined in the cerebral cortex with immunoblotting. Hematoxylin and eosin staining was used to measure cerebral cortex thickness, and a TUNEL assay was used to measure apoptosis. | Altered signaling through p16, p21, p53, BAX, and Bcl-2 protein levels was observed as early as 2 months post-irradiation, while increased apoptosis and decreased cortical thickness were only shown at 12 months.
Limoli et al., 2004 | In vivo and in vitro. Male 2-month-old C57BL/J6 mice (1.75 Gy/min) and neural precursor cells (4.5 Gy/min) isolated from rats were irradiated with X-rays at 5 Gy. Mice were irradiated cranially. Western blot analysis was done in vitro to measure levels of p53 and p21 proteins. An antibody against DCx was used to detect immature neurons in the dentate gyrus in vivo. FACS analysis of propidium iodide fluorescence was used to assess apoptosis in vitro. | In vitro: At 2h post-irradiation, p53 protein levels increased 2-fold compared to unirradiated controls. At 6h post-irradiation, p53 protein levels increased 4-fold compared to unirradiated controls. At the same timepoints increases in p21 and p-p53 were observed. Apoptosis showed a maximum increase 12h post-irradiation. In vivo: DCx+ cells were decreased at 24h post-irradiation.
Ivanov & Hei, 2014 | In vitro. Human NSCs or neuroblastoma SK-N-SH cells were irradiated with 5 Gy of 137Cs gamma rays (0.82 Gy/min). Western blot analysis was used to assess the levels of various signaling proteins. The percentage of hypodiploid nuclei was analyzed using flow cytometry to quantify apoptotic cells. Survival of differentiated cells was assessed with staining for Nestin (neuroprogenitors) and DCx (immature neurons). | Altered signaling in both cell types was observed 6h post-irradiation. Apoptosis of NSCs was observed only 24h post-irradiation. NSC differentiation was reduced 10-12 days post-irradiation.
Zhang et al., 2018 | In vivo and in vitro. Male 1-month-old Sprague-Dawley rats were whole-brain irradiated with electrons (4 MeV) at 2 Gy. Primary cultured hippocampal neurons from 18-day-old Sprague-Dawley rat embryos were irradiated with electrons at 2 or 8 Gy. Western blot was used to assess phosphorylated (inactive) and dephosphorylated (active) NFATc4/3 levels in vitro. Neurite growth in vitro was determined by immunofluorescence of β-tubulin+ neurons. In vivo dendritic growth was determined with a retrovirus labeling newborn neurons with green fluorescent protein. | In vitro: Dephosphorylated NFATc4/3 was decreased and p-NFATc4/3 was increased at both 1- and 3-days post-irradiation. Although total neurite length was decreased at both 1 and 3 days as well, the number of branching points was only decreased at 3 days post-irradiation. In vivo: Total dendritic length decreased at both 14- and 28-days post-irradiation.
Pius-Sadowska et al., 2016 | In vivo. Female 6- to 8-week-old BALB/c mice were whole-brain irradiated with 60Co gamma rays at 10 Gy. The levels of various signaling molecules were assessed with western blot in the brain. Apoptosis was measured with a TUNEL assay in the hippocampus. Nissl staining was used to assess neuron morphology in the hippocampus. | Following 10 Gy, the various signaling molecules were increased as early as 3h, while apoptosis and morphological changes were found 48h post-irradiation.
Incidence Concordance
Reference | Experimental Description | Results
Tian et al., 2020 | In vivo. Male 8- to 10-week-old C57BL/6J mice were subjected to middle cerebral artery occlusion to simulate an ischemic stroke. MAPK signaling molecules and BAX/Bcl-2 apoptotic markers were measured with western blotting in ischemic brain tissues. Apoptosis was determined using a TUNEL assay in the ischemic cerebral cortex. Endpoints were measured 7 days after surgery. | After surgery, ERK1/2, p38 and JNK mRNA increased 2- to 3- fold. The ratios of phosphorylated to total ERK1/2, p38 and JNK increased 2- to 3- fold as well. BAX increased 2.5-fold, Bcl-2 decreased 0.15-fold, and cleaved caspase-3 increased 1.5-fold. The % of TUNEL+ cells increased 2-fold.
Eom et al., 2015 | In vitro. C17.2 mouse neural stem-like cells were irradiated with 6 Gy of 137Cs gamma rays at 0.95 Gy/min. Protein levels in signaling pathways were determined by western blot. The number of cells expressing nestin (NSC marker) were quantified with immunocytochemistry. Endpoints were measured 72h post-irradiation. | Radiation at 6 Gy led to increased p-Akt, p-p53, p-STAT3, and mGluR1 at least 2-fold. NSCs decreased 0.4-fold.
Suman et al., 2013 | In vivo. Female 6- to 8-week-old C57BL/6J mice were irradiated with either 137Cs gamma rays (2 Gy) or 1 GeV/n 56Fe ions (1.6 Gy) both at 1 Gy/min. p16, p21, p53, BAX, and Bcl-2 levels were determined in the cerebral cortex with immunoblotting. Hematoxylin and eosin staining was used to measure cerebral cortex thickness, and a TUNEL assay was used to measure apoptosis. | p16 increased a maximum of 3.4-fold after gamma rays and 5-fold after 56Fe radiation. p21 increased a maximum of 1.5-fold after gamma rays and 3-fold after 56Fe radiation. p53 increased a maximum of 8.4-fold after gamma rays and 9-fold after 56Fe radiation. BAX increased a maximum of 2.3-fold after gamma rays and 6.7-fold after 56Fe radiation. Bcl-2 decreased a maximum of 0.6-fold after gamma rays and 0.4-fold after 56Fe radiation. Gamma rays increased apoptosis 1.8-fold and 56Fe ions increased apoptosis 3.6-fold. Gamma rays decreased cortical thickness 0.9-fold and 56Fe ions decreased cortical thickness 0.7-fold.
Limoli et al., 2004 | In vivo and in vitro. Male 2-month-old C57BL/J6 mice (1.75 Gy/min) and neural precursor cells (4.5 Gy/min) isolated from rats were irradiated with X-rays. Mice were irradiated cranially. Western blot analysis was done in vitro to measure levels of p53 and p21 proteins. An antibody against DCx was used to detect immature neurons in the dentate gyrus in vivo. FACS analysis of propidium iodide fluorescence was used to assess apoptosis in vitro. | In vitro: At 5 Gy, p53 levels increased a maximum of 4-fold, while p-p53 and p21 were also increased at this dose. Apoptosis was increased a maximum of 1.4-fold after 5 Gy. In vivo: The number of DCx+ cells decreased 0.4-fold after 5 Gy.

Feedback loops:
N/A

Taxonomic applicability:
Evidence for this relationship comes from human-derived cells, rat, and mouse models, with most of the evidence in mice. There is in vivo evidence in both male and female animals, with more evidence in males. Animal age is occasionally not indicated in studies, but most evidence is in adolescent rodent models with a few studies using adult animals.

References:
Betlazar, C. et al. (2016), "The impact of high and low dose ionising radiation on the central nervous system", Redox Biology, Vol. 9, Elsevier, Amsterdam, https://doi.org/10.1016/j.redox.2016.08.002.
Cekanaviciute, E., S. Rosi and S. V. Costes. (2018), "Central Nervous System Responses to Simulated Galactic Cosmic Rays", International Journal of Molecular Sciences, Vol. 19/11, Multidisciplinary Digital Publishing Institute (MDPI), Basel, https://doi.org/10.3390/IJMS19113669.
Chakraborti, A. et al. (2012), "Cranial Irradiation Alters Dendritic Spine Density and Morphology in the Hippocampus", PLOS ONE, Vol. 7/7, Public Library of Science, San Francisco, https://doi.org/10.1371/JOURNAL.PONE.0040844.
Chow, B. M., Y.-Q. Li and C. S. Wong. (2000), "Radiation-induced apoptosis in the adult central nervous system is p53-dependent", Cell Death & Differentiation, Vol. 7/8, Springer Nature, https://doi.org/10.1038/sj.cdd.4400704.
Cunha, C., R. Brambilla and K. L. Thomas. (2010), "A simple role for BDNF in learning and memory?", Frontiers in Molecular Neuroscience, Vol. 3/1, Frontiers, https://doi.org/10.3389/neuro.02.001.2010.
Davis, S. and S. Laroche. (2006), "Mitogen-activated protein kinase/extracellular regulated kinase signalling and memory stabilization: a review", Genes, Brain and Behavior, Vol. 5, Wiley, https://doi.org/10.1111/j.1601-183X.2006.00230.x.
El-Missiry, M. A. et al. (2018), "Neuroprotective effect of epigallocatechin-3-gallate (EGCG) on radiation-induced damage and apoptosis in the rat hippocampus", International Journal of Radiation Biology, Vol. 94/9, Informa, London, https://doi.org/10.1080/09553002.2018.1492755.
Eom, H. S. et al. (2015), "Ionizing radiation induces neuronal differentiation of Neuro-2a cells via PI3-kinase and p53-dependent pathways", International Journal of Radiation Biology, Vol. 91/7, Informa, London, https://doi.org/10.3109/09553002.2015.1029595.
Falcicchia, C. et al. (2020), "Involvement of p38 MAPK in Synaptic Function and Dysfunction", International Journal of Molecular Sciences, Vol. 21/16, MDPI, Basel, https://doi.org/10.3390/ijms21165624.
Hladik, D. and S. Tapio. (2016), "Effects of ionizing radiation on the mammalian brain", Mutation Research - Reviews in Mutation Research, Vol. 770, Elsevier, Amsterdam, https://doi.org/10.1016/j.mrrev.2016.08.003.
Huang, Y. et al. (2021), "Mesenchymal Stem Cell-Conditioned Medium Protects Hippocampal Neurons From Radiation Damage by Suppressing Oxidative Stress and Apoptosis", Dose-Response, Vol. 19/1, SAGE publications, https://doi.org/10.1177/1559325820984944.
Ivanov, V. N. and T. K. Hei. (2014), "A role for TRAIL/TRAIL-R2 in radiation-induced apoptosis and radiation-induced bystander response of human neural stem cells", Apoptosis, Vol. 19/3, Springer Nature, https://doi.org/10.1007/s10495-013-0925-4.
Ji, J. et al. (2014), "Forced running exercise attenuates hippocampal neurogenesis impairment and the neurocognitive deficits induced by whole-brain irradiation via the BDNF-mediated pathway", Biochemical and Biophysical Research Communications, Vol. 443/2, Elsevier, Amsterdam, https://doi.org/10.1016/j.bbrc.2013.12.031.
Kanzawa, T. et al. (2006), "Ionizing radiation induces apoptosis and inhibits neuronal differentiation in rat neural stem cells via the c-Jun NH2-terminal kinase (JNK) pathway", Oncogene, Vol. 25/26, Springer Nature, https://doi.org/10.1038/sj.onc.1209414.
Kumar, V. et al. (2005), “Regulation of Dendritic Morphogenesis by Ras-PI3K-Akt-mTOR and Ras-MAPK Signaling Pathways”, Journal of Neuroscience, Vol. 25/49, Society for Neuroscience, https://doi.org/10.1523/JNEUROSCI.2284-05.2005.
Limoli, C. L. et al. (2004), "Radiation Response of Neural Precursor Cells: Linking Cellular Sensitivity to Cell Cycle Checkpoints, Apoptosis and Oxidative Stress", Radiation Research, Vol. 161/1, BioOne, https://doi.org/10.1667/RR3112.
Long, H.-Z. et al. (2021), "PI3K/AKT Signal Pathway: A Target of Natural Products in the Prevention and Treatment of Alzheimer’s Disease and Parkinson’s Disease", Frontiers in Pharmacology, Vol. 12, Frontiers, https://doi.org/10.3389/fphar.2021.648636.
Macian, F. (2005), "NFAT proteins: key regulators of T-cell development and function", Nature Reviews Immunology, Vol. 5/6, Springer Nature, https://doi.org/10.1038/nri1632.
Mazzucchelli, C. and R. Brambilla. (2000), "Ras-related and MAPK signalling in neuronal plasticity and memory formation", Cellular and Molecular Life Sciences, Vol. 57/4, Springer Nature, https://doi.org/10.1007/PL00000722.
McHugh, D. and J. Gil. (2018), "Senescence and aging: Causes, consequences, and therapeutic avenues", Journal of Cell Biology, Vol. 217/1, Rockefeller University Press, New York, https://doi.org/10.1083/jcb.201708092.
Mielke, K. and T. Herdegen. (2000), "JNK and p38 stresskinases — degenerative effectors of signal-transduction-cascades in the nervous system", Progress in Neurobiology, Vol. 61/1, Elsevier, Amsterdam, https://doi.org/10.1016/S0301-0082(99)00042-8.
Nebreda, A. R. and A. Porras. (2000), "p38 MAP kinases: beyond the stress response", Trends in Biochemical Sciences, Vol. 25/6, Elsevier, Amsterdam, https://doi.org/10.1016/S0968-0004(00)01595-4.
Pius-Sadowska, E. et al. (2016), "Alteration of Selected Neurotrophic Factors and their Receptor Expression in Mouse Brain Response to Whole-Brain Irradiation", Radiation Research, Vol. 186/5, BioOne, https://doi.org/10.1667/RR14457.1.
Rai, S. N. et al. (2019), "The Role of PI3K/Akt and ERK in Neurodegenerative Disorders", Neurotoxicity Research, Vol. 35/3, Elsevier, Amsterdam, https://doi.org/10.1007/s12640-019-0003-y.
Ran, I., I. Laplante and J.-C. Lacaille. (2012), "CREB-Dependent Transcriptional Control and Quantal Changes in Persistent Long- Term Potentiation in Hippocampal Interneurons", Journal of Neuroscience, Vol. 32/18, Society for Neuroscience, https://doi.org/10.1523/JNEUROSCI.5463-11.2012.
Rodgers, E. E. and A. B. Theibert. (2002), "Functions of PI 3‐kinase in development of the nervous system", International Journal of Developmental Neuroscience, Vol. 20/3–5, Wiley, https://doi.org/10.1016/S0736-5748(02)00047-3.
Sherrin, T., T. Blank and C. Todorovic. (2011), "c-Jun N-terminal kinases in memory and synaptic plasticity", Reviews in the Neurosciences, Vol. 22/4, De Gruyter, https://doi.org/10.1515/rns.2011.032.
Silasi, G. et al. (2004), "Selective brain responses to acute and chronic low-dose X-ray irradiation in males and females", Biochemical and Biophysical Research Communications, Vol. 325/4, Elsevier, Amsterdam, https://doi.org/10.1016/j.bbrc.2004.10.166.
Suman, S. et al. (2013), "Therapeutic and space radiation exposure of mouse brain causes impaired DNA repair response and premature senescence by chronic oxidant production", Aging, Vol. 5/8, https://doi.org/10.18632/aging.100587.
Tian, R. et al. (2020), "miR-137 prevents inflammatory response, oxidative stress, neuronal injury and cognitive impairment via blockade of Src-mediated MAPK signaling pathway in ischemic stroke", Aging, Vol. 12/11, https://doi.org/10.18632/aging.103301.
Wang, Q. et al. (2020), "Radioprotective Effect of Flavonoids on Ionizing Radiation-Induced Brain Damage", Molecules, Vol. 25/23, MDPI, Basel, https://doi.org/10.3390/molecules25235719.
Zhang, Q. et al. (2018), "The effect of brain-derived neurotrophic factor on radiation-induced neuron architecture impairment is associated with the NFATc4/3 pathway", Brain Research, Vol. 1681, Elsevier, Amsterdam, https://doi.org/10.1016/j.brainres.2017.12.032.